MNXR200395: reaction in the MetaNetX namespace

Reaction: diphosphate + L-homoserine lactone + AMP = L-homoserine + ATP
Mass and charge balanced.

The same reaction in each source database:
- MetaCyc RXN-23927: L-homoserine + ATP => L-homoserine lactone + AMP + diphosphate
